# astacin
KEGG ortholog K08076
EC: 3.4.24.21

Functional classification:
- KEGG Orthology (KO) > Brite Hierarchies > Protein families: metabolism > Peptidases and inhibitors
- Enzymes > 3. Hydrolases > 3.4  Acting on peptide bonds (peptidases) > 3.4.24  Metalloendopeptidases > 3.4.24.21  astacin
- Peptidases and inhibitors > Metallo peptidases > Family M12: astacin/adamalysin family

Genes in model organisms:
- Caenorhabditis elegans (nematode): nas-36, nas-9, hch-1, nas-25, nas-29, nas-33, nas-3, nas-32, nas-15, nas-20, nas-27

References:
- Hishida R et al. hch-1, a gene required for normal hatching and normal migration of a neuroblast in C. elegans, encodes a protein related to TOLLOID and BMP-1. EMBO J 15:4111-22 (1996) PMID:8861940
- Gomis-Ruth FX. Structural aspects of the metzincin clan of metalloendopeptidases. Mol Biotechnol 24:157-202 (2003) doi:10.1385/MB:24:2:157
